Organism: Homo sapiens
Category: Drug Action

Compounds and other labels in the diagram
Micafungin

Pathway: Micafungin Drug Metabolism Action Pathway (PW145229)